Organism: Homo sapiens

Complexes listed under this subunit:
[this subunit] x4 [PDB; PDB:9gvm, PDB:9h5e, PDB:7eu5, PDB:7nbm, PDB:7bkg, PDB:7ble, PDB:9atv, PDB:6chh]

Subunit: NNMT